Brassinosteroid biosynthesis in Gossypium hirsutum (Upland cotton) (Gossypium mexicanum)

Class: Plant hormone biosynthesis

Member: Steroid 5-alpha-reductase DET2, gene DET2, UniProt Q2QDF6, EC 1.3.1.22
  a 3-oxo-5alpha-steroid + NADP(+) = a 3-oxo-Delta(4)-steroid + NADPH + H(+) [RHEA:54384] PMID:17565582
  Location: Membrane; Multi-pass membrane protein
  Evidence for the pathway: experimental (PMID:17565582)
